Reaction: H2O + Tetrapolyphosphate <-> Phosphate + Triphosphate (SABIO-RK)
MetaNetX Reaction: MNXR133822

Musa acuminata: acid phosphatase (EC 3.1.3.2). Source: Purification and characterization of banana fruit acid phosphatase (PMID 11800388).
  H2O + Tetrapolyphosphate => Phosphate + Triphosphate; tissue fruit; rate law Michaelis-Menten; pH 5.8, 45 °C; Vmax/Km(Tetrapolyphosphate) 4.1 katal M^-1 g^-1, specific enz. activity 8.333e-08 to 3.333e-07 katal l^-1, Vmax 0.004667 katal g^-1, Km(Tetrapolyphosphate) 0.00114 M
Solanum lycopersicum: acid phosphatase (EC 3.1.3.2), P83379. Source: Purification and characterization of two secreted purple acid phosphatase isozymes from phosphate-starved tomato (Lycopersicon esculentum) cell cultures (PMID 12473124).
  Tetrapolyphosphate + H2O => Triphosphate + Phosphate; rate law Michaelis-Menten; pH 5.3, 40 °C; specific enz. activity 4.167e-07 to 4.167e-06 katal l^-1, Km(Tetrapolyphosphate) 0.0029 M, Vmax 0.00705 katal g^-1, concentration(Tetrapolyphosphate) 0 to 0.005 M, Vmax/Km(Tetrapolyphosphate) 2.433 katal M^-1 g^-1
Solanum lycopersicum: acid phosphatase (EC 3.1.3.2), P83380. Source: Purification and characterization of two secreted purple acid phosphatase isozymes from phosphate-starved tomato (Lycopersicon esculentum) cell cultures (PMID 12473124).
  H2O + Tetrapolyphosphate => Triphosphate + Phosphate; rate law Michaelis-Menten; pH 5.3, 40 °C; concentration(Tetrapolyphosphate) 0 to 0.005 M, Vmax 0.002883 katal g^-1, Vmax/Km(Tetrapolyphosphate) 1.517 katal M^-1 g^-1, Km(Tetrapolyphosphate) 0.0019 M, specific enz. activity 4.167e-07 to 4.167e-06 katal l^-1